Olfr764-ps1 (MGI:MGI:3030598)
GO-CAM causal activity model. Organism: Mus musculus.

Annotated activities:
- Or6c200-ps1 acts causally upstream of or within sensory perception of smell [sequence alignment: PMID 14611657]
- Or6c200-ps1 acts causally upstream of or within G protein-coupled receptor signaling pathway [sequence alignment: PMID 14611657]
- Or6c200-ps1 has olfactory receptor activity [sequence alignment: PMID 14611657]
Other statements:
- Or6c200-ps1 (located in membrane) [sequence alignment: PMID 14611657]